Reactions and enzymes of one metabolic pathway
1. ATP + tyramine + L-glutamate = ADP + phosphate + gamma-glutamyltyramine
   enzyme: tyramine-L-glutamate ligase (EC 6.3.4.24)
   note: natural substrates
   ids: MetaCyc RXN-15947; BRENDA BR51200
2. 2 D-glyceraldehyde 3-phosphate = (5-formylfuran-3-yl)methyl phosphate + phosphate + 2 H2O
   enzyme: (5-formylfuran-3-yl)methyl phosphate synthase (EC 4.2.3.153)
   note: natural substrates
   ids: MetaCyc RXN-15946; BRENDA BR51310
3. L-alanine + (5-formylfuran-3-yl)methyl phosphate = pyruvate + [5-(aminomethyl)furan-3-yl]methyl phosphate
   enzyme: (5-formylfuran-3-yl)methyl phosphate transaminase (EC 2.6.1.108)
   note: natural substrates
   ids: MetaCyc RXN-8119; BRENDA BR51409
4. [5-(aminomethyl)furan-3-yl]methyl diphosphate + gamma-L-glutamyltyramine = (4-{4-[2-(gamma-L-glutamylamino)ethyl]phenoxymethyl}furan-2-yl)methanamine + diphosphate
   enzyme: (4-{4-[2-(gamma-L-glutamylamino)ethyl]phenoxymethyl}furan-2-yl)methanamine synthase (EC 2.5.1.131)
   note: natural substrates
   ids: MetaCyc RXN-15945; BRENDA BR51529
5. ATP + [5-(aminomethyl)furan-3-yl]methyl phosphate = ADP + [5-(aminomethyl)furan-3-yl]methyl diphosphate
   enzyme: [5-(aminomethyl)furan-3-yl]methyl phosphate kinase (EC 2.7.4.31)
   note: natural substrates
   ids: MetaCyc RXN-15944; BRENDA BR51466
Gene names in square brackets are Swiss-Prot proteins with that EC number.

Pathway: methanofuran biosynthesis (BRENDA pathway; reactions matched in BKMS-react)